A mathematical model

Compartments: compartment (size 1)

Species
- P: initial 100000; fixed
- E_U: initial 1e+08; fixed
- E_A: initial 0; fixed
- C: initial 0; fixed
- N: initial 0; fixed
- D: initial 0; fixed

Rules and equations
- f_P_M_A = n^x * M_Astar / (P^x + n^x * M_Astar)
- d(P)/dt = r * P * (1 - P / K_P) - gamma_M_A * f_P_M_A / (1 + k_d * D * M_Astar) * M_Astar * P - gamma_N * N * P
- d(E_U)/dt = (-omega) * P * E_U
- d(E_A)/dt = omega * P * E_U - d_E * E_A
- d(C)/dt = alpha * E_A / (1 + k_n * N) + v * theta_M * P * M_Astar / ((d + kappa + theta_M * P) * (1 + k_n * N)) - d_C * C
- d(N)/dt = eta * C * (1 - N / N_max) - d_NP * N * P - d_N * N
- d(D)/dt = rho1 * d_NP * N * P + rho2 * d_N * N + rho3 * d_E * E_A - d_D * D * M_Astar

Parameters
r = 1.13; K_P = 2.3e+08; gamma_M_A = 5.6e-06; n = 5; x = 2; d = 0.001; M_Astar = 1e+06; gamma_N = 1e-05; theta_M = 4.2e-08; kappa = 0.042; v = 0.029; omega = 2.1e-08
d_E = 0.167; alpha = 0.021; k_n = 1.4e-05; d_C = 0.83; N_max = 180000; eta = 1.33; d_N = 0.063; d_NP = 1.76e-07; rho1 = 0.15; rho2 = 0.001; rho3 = 1e-05; d_D = 1.4e-07
k_d = 5e-09; s = 1000

Events
- event: when E_U < 0, set E_U = 0
- event_1: when P < 0, set P = 0

This is Smith2011 - Three Stage Innate Immune Response to a Pneumococcal Lung Infection (BioModels BIOMD0000000924, file Final Version (7).xml).

Publication: PMID 21300073

Pneumococcal pneumonia is a leading cause of death and a major source of human morbidity. The initial immune response plays a central role in determining the course and outcome of pneumococcal disease. We combine bacterial titer measurements from mice infected with Streptococcus pneumoniae with mathematical modeling to investigate the coordination of immune responses and the effects of initial inoculum on outcome. To evaluate the contributions of individual components, we systematically build a mathematical model from three subsystems that describe the succession of defensive cells in the lung: resident alveolar macrophages, neutrophils and monocyte-derived macrophages. The alveolar macrophage response, which can be modeled by a single differential equation, can by itself rapidly clear small initial numbers of pneumococci. Extending the model to include the neutrophil response required additional equations for recruitment cytokines and host cell status and damage. With these dynamics, two outcomes can be predicted: bacterial clearance or sustained bacterial growth. Finally, a model including monocyte-derived macrophage recruitment by neutrophils suggests that sustained bacterial growth is possible even in their presence. Our model quantifies the contributions of cytotoxicity and immune-mediated damage in pneumococcal pathogenesis.